Linuron
Gasterosteus aculeatus, Comparative Toxicogenomics Database, MeSH D008044

Linuron results in increased expression of mRNA:
- AR-ALPHA (PMID 22514014)
